Possible Homo sapiens genes, matched automatically to the figure's text: JAK2, GRB2, STAT3, MTOR

Caption: IL-6 signaling in the tumor cell of the bone marrow niche. The bone marrow microenvironment augments MAPK and PI3K/Akt pathways resulting in anti-apoptotic and NF-κB signaling in multiple myeloma cells. Binding of IL-6 to IL-6R and Gp-130 co-receptors induces JAK-2 signaling. This signaling cascade diverges down STAT3/PI3K/Akt pathways and various MAPK pathways, including MEK/ERK. The former is associated with promoting anti-apoptotic proteins: MCL1, BCL-XL, BCL-2 and c-Myc, which contribute to drug resistance. STAT3/PI3K/Akt can also promote NF-κB signaling which results in release of angiogenic and inflammatory molecules, such as IL-6. This can feed into an autocrine positive feedback loop. IκBα can inhibit NFκB through coupling and this interaction can be maintained by certan signals, such as by estradiol. The IL-6 signaling pathway in MM cells is similar to that of bone marrow stromal cells and overall it promotes an inflammatory microenvironment in the bone which results in bone loss, increased tumor burden and disease progression. Bone marrow adipocytes (BMAs) are one cell within the bone microoenvironment thought to feed into this system through secretion of IL-6. This can promote anti-apoptosis and disease progrssion through NF-κB signaling. BMAs, thus, represent an ideal target for MM therapies in order to reduce drug resistance and relapse, instead of targeting the complicated, clonally expanding plasma cell.
Paper: Interleukin-6 Interweaves the Bone Marrow Microenvironment, Bone Loss, and Multiple Myeloma. Danielle Harmer, et al. Front Endocrinol (Lausanne). 2018;9:788. PMC6333051, F2
Pathway figure: IL-6 signaling in the tumor cell of the bone marrow niche
